TP53 regulates transcription of additional cell cycle genes whose exact role in the p53 pathway remain uncertain

Organism: Homo sapiens
Source: Reactome R-HSA-6804115

Part of: TP53 Regulates Transcription of Cell Cycle Genes

BTG2 is induced by TP53, leading to cessation of cellular proliferation (Rouault et al. 1996, Duriez et al. 2002). BTG2 binds to the CCR4-NOT complex and promotes mRNA deadenylation activity of this complex. Interaction between BTG2 and CCR4-NOT is needed for the antiproliferative activity of BTG2, but the underlying mechanism has not been elucidated (Rouault et al. 1998, Mauxion et al. 2008, Horiuchi et al. 2009, Doidge et al. 2012, Ezzeddine et al. 2012). Two polo-like kinases, PLK2 and PLK3, are direct transcriptional targets of TP53. TP53-mediated induction of PLK2 may be important for prevention of mitotic catastrophe after spindle damage (Burns et al. 2003). PLK2 is involved in the regulation of centrosome duplication through phosphorylation of centrosome-related proteins CENPJ (Chang et al. 2010) and NPM1 (Krause and Hoffmann 2010). PLK2 is frequently transcriptionally silenced through promoter methylation in B-cell malignancies (Syed et al. 2006). Induction of PLK3 transcription by TP53 (Jen and Cheung 2005) may be important for coordination of M phase events through PLK3-mediated nuclear accumulation of CDC25C (Bahassi et al. 2004). RGCC is induced by TP53 and implicated in cell cycle regulation, possibly through its association with PLK1 (Saigusa et al. 2007). PLAGL1 (ZAC1) is a zinc finger protein directly transcriptionally induced by TP53 (Rozenfeld-Granot et al. 2002). PLAGL1 expression is frequently lost in cancer (Varrault et al. 1998) and PLAGL1 has been implicated in both cell cycle arrest and apoptosis (Spengler et al. 1997), but its mechanism of action remains unknown.
Evidence (PubMed): 9671765, 12897130, 9184226, 17146433, 18337750, 23236473, 9712883, 11814693, 11896574, 22252318, 16160013, 19276069, 20531387, 20352051, 8944033, 14968113, 16140933

Steps in order:

Step 1. TP53 binds the PLK2 gene
TP53 (p53) can bind three p53 binding sites in the promoter of the PLK2 gene (Burns et al. 2003).
Equation: p-S15,S20-TP53 Tetramer + PLK2 gene -> p-S15,S20-TP53 Tetramer:PLK2 Gene
Location: nucleoplasm
Where:
  p-S15,S20-TP53 Tetramer = complex of 4 p-S15,S20-TP53
  p-S15,S20-TP53: with O-phospho-L-serine at 20, O-phospho-L-serine at 15
  p-S15,S20-TP53 Tetramer:PLK2 Gene = complex of p-S15,S20-TP53 Tetramer, PLK2 gene
Evidence (PubMed): 12897130
Follows, from another pathway: CHEK2 phosphorylates TP53 (in Stabilization of p53); CHEK1 phosphorylates TP53 (in G2/M DNA damage checkpoint); PLK3 phosphorylates TP53 (in Regulation of TP53 Activity through Phosphorylation)
Followed by: step 2

Step 2. TP53 stimulates PLK2 expression
Binding of TP53 to p53 binding site(s) in the promoter of the PLK2 gene stimulates PLK2 transcription. PLK2 may be involved in prevention of the mitotic catastrophe after spindle damage (Burns et al. 2003). PLK2 is frequently transcriptionally silenced through promoter methylation in B-cell malignancies (Syed et al. 2006).
Equation: PLK2 gene [nucleoplasm] -> PLK2 [cytosol]
Activators (+): p-S15,S20-TP53 Tetramer:PLK2 Gene [nucleoplasm] (active unit: p-S15,S20-TP53 Tetramer)
Evidence (PubMed): 12897130, 16160013
Followed by: step 3, step 4

Step 3. PLK2 phosphorylates NPM1
PLK2 phosphorylates NPM1 (nucleophosmin) on serine residue S4, which may be necessary to trigger centrosome duplication (Krause and Hoffmann 2010).
Equation: NPM1 + ATP -> ADP + p-S4-NPM1
Location: cytosol
Catalyst: PLK2, protein serine/threonine kinase activity (EC 2.7.11.-)
Where:
  p-S4-NPM1: with O-phospho-L-serine at 4
Evidence (PubMed): 20352051

Step 4. PLK2 phosphorylates CENPJ
PLK2 phosphorylates centrosome protein CENPJ (CPAP) on serine residues S589 and S585, which is a prerequisite for procentriole formation and centrosome duplication (Chang et al. 2010).
Equation: CPAP + 2 ATP -> 2 ADP + p-S589,S595-CENPJ (CPAP)
Location: cytosol
Catalyst: PLK2, protein serine/threonine kinase activity (EC 2.7.11.-)
Where:
  p-S589,S595-CENPJ (CPAP): with O-phospho-L-serine at 589, O-phospho-L-serine at 595
Evidence (PubMed): 20531387

Step 5. TP53 binds the PLK3 gene
TP53 (p53) binds the p53 response element in the promoter of the PLK3 (Polo-like kinase 3) gene (Jen and Cheung 2005).
Equation: PLK3 Gene + p-S15,S20-TP53 Tetramer -> p-S15,S20-TP53 Tetramer:PLK3 Gene
Location: nucleoplasm
Where:
  p-S15,S20-TP53 Tetramer:PLK3 Gene = complex of PLK3 Gene, p-S15,S20-TP53 Tetramer
Evidence (PubMed): 16140933
Follows, from another pathway: CHEK2 phosphorylates TP53 (in Stabilization of p53); CHEK1 phosphorylates TP53 (in G2/M DNA damage checkpoint); PLK3 phosphorylates TP53 (in Regulation of TP53 Activity through Phosphorylation)
Followed by: step 6

Step 6. TP53 stimulates PLK3 expression
Binding of TP53 (p53) to the p53 response element in the promoter of the PLK3 gene stimulates PLK3 transcription (Jen and Cheung 2005).
Equation: PLK3 Gene -> PLK3
Location: nucleoplasm
Activators (+): p-S15,S20-TP53 Tetramer:PLK3 Gene (active unit: p-S15,S20-TP53 Tetramer)
Evidence (PubMed): 16140933
Followed by: step 7

Step 7. PLK3 phosphorylates CDC25C
PLK3 phosphorylates CDC25C at serine residue S191 within the nuclear export signal (NES). Phosphorylation of CDC25C at S191 promotes nuclear localization of CDC25C, probably by masking the NES. Nuclear accumulation of CDC25C may be important for coordination of M phase events (Bahassi et al. 2004).
Equation: ATP + Cdc25C -> ADP + p-S191-CDC25C
Location: nucleoplasm
Catalyst: PLK3, protein serine/threonine kinase activity (EC 2.7.11.-)
Where:
  p-S191-CDC25C: with O-phospho-L-serine at 191
Evidence (PubMed): 14968113
Follows, from another pathway: TP53 and E2F4 inhibit CDC25C expression (in TP53 Regulates Transcription of Genes Involved in G2 Cell Cycle Arrest)

Step 8. TP53 binds the BTG2 gene
TP53 (p53) binds the p53 response element in the promoter of the BTG2 gene (Duriez et al. 2002).
Equation: p-S15,S20-TP53 Tetramer + BTG2 Gene -> p-S15,S20-TP53 Tetramer:BTG2 Gene
Location: nucleoplasm
Where:
  p-S15,S20-TP53 Tetramer:BTG2 Gene = complex of p-S15,S20-TP53 Tetramer, BTG2 Gene
Evidence (PubMed): 11814693
Follows, from another pathway: CHEK2 phosphorylates TP53 (in Stabilization of p53); CHEK1 phosphorylates TP53 (in G2/M DNA damage checkpoint); PLK3 phosphorylates TP53 (in Regulation of TP53 Activity through Phosphorylation)
Followed by: step 9

Step 9. TP53 stimulates BTG2 expression
Upon binding to the p53 response element in the promoter of the BTG2 gene, TP53 induces expression of BTG2 (Rouault et al. 1996, Duriez et al. 2002).
Equation: BTG2 Gene [nucleoplasm] -> BTG2 [cytosol]
Activators (+): p-S15,S20-TP53 Tetramer:BTG2 Gene [nucleoplasm] (active unit: p-S15,S20-TP53 Tetramer)
Evidence (PubMed): 11814693, 8944033
Followed by: step 10

Step 10. BTG2 binds CCR4-NOT complex
BTG2, through its conserved BTG domain, binds catalytic subunits CNOT7 and CNOT8 of the CCR4-NOT complex and promotes mRNA deadenylation activity of the CCR4-NOT (Rouault et al. 1998, Mauxion et al. 2008, Doidge et al. 2012). The interaction with the CCR4-NOT is needed for the antiproliferative activity of BTG2 (Horiuchi et al. 2009, Doidge et al. 2012, Ezzeddine et al. 2012).
Equation: BTG2 + CCR4-NOT Complex -> BTG2:CCR4-NOT
Location: cytosol
Where:
  CCR4-NOT Complex = complex of CNOT2, CNOT1, TNKS1BP1 (CNOT12), CNOT6 or CNOT6L, CNOT4, CNOT3, CNOT7 or CNOT8, CNOT10, RQCD1 (CNOT9), CNOT11
  CNOT6 or CNOT6L = any of CNOT6, CNOT6L
  CNOT7 or CNOT8 = any of CNOT7, CNOT8
  BTG2:CCR4-NOT = complex of BTG2, CCR4-NOT Complex
Evidence (PubMed): 9712883, 22252318, 19276069, 18337750, 23236473

Step 11. TP53 binds the PLAGL1 gene
TP53 binds the p53 response element in the promoter of the PLAGL1 (ZAC1) gene (Rozenfeld-Granot et al. 2002).
Equation: p-S15,S20-TP53 Tetramer + ZAC1 Gene (PLAGL1) -> p-S15,S20-TP53 Tetramer:PLAGL1 Gene
Location: nucleoplasm
Where:
  p-S15,S20-TP53 Tetramer:PLAGL1 Gene = complex of p-S15,S20-TP53 Tetramer, ZAC1 Gene (PLAGL1)
Evidence (PubMed): 11896574
Follows, from another pathway: CHEK2 phosphorylates TP53 (in Stabilization of p53); CHEK1 phosphorylates TP53 (in G2/M DNA damage checkpoint); PLK3 phosphorylates TP53 (in Regulation of TP53 Activity through Phosphorylation)
Followed by: step 12

Step 12. TP53 stimulates PLAGL1 expression
Binding of TP53 (p53) to the p53 response element in the promoter of the PLAGL1 (ZAC1) gene stimulates PLAGL1 transcription (Rozenfeld-Granot et al. 2002). PLAGL1 is a zinc finger protein implicated in transcriptional regulation. PLAGL1 expression correlates with both cell cycle arrest and apoptosis (Spengler et al. 1997) and is frequently lost in cancer (Varrault et al. 1998). The mechanism of PLAGL1 action requires further elucidation.
Equation: ZAC1 Gene (PLAGL1) -> PLAGL1
Location: nucleoplasm
Activators (+): p-S15,S20-TP53 Tetramer:PLAGL1 Gene (active unit: p-S15,S20-TP53 Tetramer)
Evidence (PubMed): 9671765, 11896574, 9184226

Step 13. TP53 binds the RGCC gene
TP53 (p53) binds to the p53 response element in the second intron of the RGCC (RGC32) gene (Saigusa et al. 2007).
Equation: p-S15,S20-TP53 Tetramer + RGCC Gene -> p-S15,S20-TP53 Tetramer:RGCC Gene
Location: nucleoplasm
Where:
  p-S15,S20-TP53 Tetramer:RGCC Gene = complex of p-S15,S20-TP53 Tetramer, RGCC Gene
Evidence (PubMed): 17146433
Follows, from another pathway: CHEK2 phosphorylates TP53 (in Stabilization of p53); CHEK1 phosphorylates TP53 (in G2/M DNA damage checkpoint); PLK3 phosphorylates TP53 (in Regulation of TP53 Activity through Phosphorylation)
Followed by: step 14

Step 14. TP53 stimulates RGCC expression
Binding of TP53 (p53) to the p53 response element in the second intron of the RGCC (RGC32) gene stimulates RGCC transcription. RGCC is implicated in cell cycle regulation, but the mechanism is unknown. RGCC can associate with PLK1, but the biological significance of this interaction has not been elucidated. The RGCC gene is frequently deleted and down-regulated in glioma (Saigusa et al. 2007). However, RGCC overexpression has been reported in several different tumor types (Fosbrink et al. 2005).
Equation: RGCC Gene [nucleoplasm] -> RGCC [cytosol]
Activators (+): p-S15,S20-TP53 Tetramer:RGCC Gene [nucleoplasm] (active unit: p-S15,S20-TP53 Tetramer)
Evidence (PubMed): 17146433, 15713436

Genes (21): BTG2, CDC25C, CNOT1, CNOT10, CNOT11, CNOT12, CNOT2, CNOT3, CNOT4, CNOT6, CNOT6L, CNOT7, CNOT8, CNOT9, CPAP, NPM1, PLAGL1, PLK2, PLK3, RGCC, TP53